MNXR153614: reaction in the MetaNetX namespace

Reaction: keto-D-fructose [side 1] = keto-D-fructose [side 2]
Mass and charge balanced. Transport between compartments.
Compounds:
- keto-D-fructose (MNXM1363863; chebi:48095), C6H12O6, charge 0, SMILES O=C(CO)[C@@H](O)[C@H](O)[C@H](O)CO

The same reaction in each source database:
- SABIO-RK 13415: D-Fructose [inside] <=> D-Fructose [outside]
